MNXR203737: reaction in the MetaNetX namespace

Reaction: 1,N(6)-ethenoadenine (MNXM1369159) + a 2'-deoxyribose 5'-monophosphate in double-stranded DNA (MNXM1563200) = a 1,N(6)-etheno-2'-deoxyadenosine in double-stranded DNA (MNXM1563321) + H2O (WATER)
Not balanced or not checked.

The same reaction in each source database:
- Rhea 83567: a 1,N(6)-etheno-2'-deoxyadenosine in double-stranded DNA + H2O = 1,N(6)-ethenoadenine + a 2'-deoxyribose 5'-monophosphate in double-stranded DNA
